Relations of Homo sapiens LINC02600 in Comparative Toxicogenomics Database, through Pathway Commons

LINC02600 is affected by S-(1,2-dichlorovinyl)-L-cysteine [PMID 35811015]; lipopolysaccharide [PMID 35811015].